LAMTOR2 (late endosomal/lysosomal adaptor, MAPK and MTOR activator 2)
Signalling relations curated in SPIKE. Organism: Homo sapiens.

Interacts with: PINX1 (IP) [PMID 17353931]